Kinetic measurements of one enzymatic reaction
Bacillus thuringiensis: quorum-quenching N-acyl-homoserine lactonase (EC 3.1.1.81), aiiA (A3FJ64). Source: Mechanism of the quorum-quenching lactonase (AiiA) from Bacillus thuringiensis. 2. Substrate modeling and active site mutations (PMID 18627130).
  forward direction; cofactor Co2+

Reaction: H2O + gamma-Butyrolactone <-> 4-Hydroxybutanoate (SABIO-RK)